EC 3.2.2.22: rRNA N-glycosylase (BRENDA) (part 3 of 11)
Reaction: hydrolysis of the N-glycosylic bond at A-4324 in 28S rRNA from rat ribosomes
pH optimum in Ricinus communis: 4 (assay at) [Roday 2004]; pH-dependency with stem-loop and unstructured DNA substrates, overview [Amukele 2005]; 8 (assay at) [Amukele 2005]; 4 (polynucleotide:adenosine glycosidase activity) [Hartley 2004]; 7.8 (type II ribosome-inactivating protein) [Hartley 2004]; 7.6 (assay at) [Marsden 2004a]; 4 [Brinkworth 2009]; 5 (assay at) [Melchior 2010]; 4 (the pH 4.0 catalytic optimum of RTA on 6mer to 18mer stem-loop DNA and RNA 28S SRL mimic oligonucleotides is known to result from the protonation of two ionizable residues on substrate and/or RTA) [Sturm 2009a]; 5 [Tan 2009]; 5.6 (assay at) [Leshin 2010]
pH range in Ricinus communis: inactivation at pH 8.3 [Roday 2004]; RTA is inactive at pH 7.0 [Sturm 2009a]; 4-5 (pH-dependence of the reaction, overview) [Tan 2009]
Temperature optimum in Ricinus communis: 37 °C (assay at) [Amukele 2004, Roday 2004]; 30 °C (N-glycosidase assay at) [Marsden 2004a]; 37 °C (in vivo cytotoxicity assay at) [Marsden 2004a]; 30 °C (in vitro assay at, substrate yeast ribosomes) [Marsden 2004b]; 37 °C (in vivo assay at, in Vero cells) [Marsden 2004b]; 48 °C (optimal temperature of ricin activity at 1 ng/ml based on signal-to-background ratios, 1.8fold higher than at 37°C, and 1.2fold higher than at 57°C) [Keener 2008]; 55 °C (assay at) [Melchior 2010]; 30-35 °C (assay at) [Tan 2009]; 30 °C (assay at) [Leshin 2010]
Temperature range in Ricinus communis: 40-80 °C (activity range, profile, overview) [Melchior 2010]
Thermal stability in Ricinus communis: 70 °C (half-life in milk-based infant formula 9.8 min, in soy-based infant formula 16 min) [Jackson 2006]; 75 °C (half-life in milk-based infant formula 5.8 min, in soy-based infant formula 8.7 min) [Jackson 2006]; 80 °C (half-life in milk-based infant formula 5.1 min, in soy-based infant formula 6.9 min) [Jackson 2006]; 85 °C (half-life in milk-based infant formula 3.1 min, in soy-based infant formula 3.0 min) [Jackson 2006]; 90 °C (half-life in milk-based infant formula 1.8 min, in soy-based infant formula 2.0 min) [Jackson 2006]; 65-70 °C (irreversible thermal unfolding) [Gaigalas 2007]; autoclaving 10 and 100 ng/ml ricin at 121°C for 30 min completely abolishes activity [Rasooly 2012]
Stability in Ricinus communis: the recombinant secreted ricin-B expressed in tobacco hairy root culture is degraded in the medium within 24 h with complete loss after 72 h, the recombinant ricin-B can be recovered by aqueous two-phase extraction using PEG/potassium phosphate or PEG/sodium sulfate, the latter is more efficient [Zhang 2005]
Crystal structure in Ricinus communis: purified recombinant mutant RTAs N122A and R213D, sitting drop vapour diffusion method using microbridges, X-ray diffraction structure determination and analysis at 1.4 A and 1.9 A resolution, respectively [Marsden 2004a]; dynamics calculations suggest that steric factors cause the nucleoside to bind in an orientation where the enzyme destabilizes the formation of the oxacarbeniumion and thus precludes catalysis [Roday 2007]; coarse-grained latice simulation model of sequence-structure modifications of the ricin A chain protein fold. Calculation of unfolding-folding transition temperature and evaluation of a possible unfolding model [Olson 2008]; the smallest ligand stabilizing an open conformer of the ricin A chain active site pocket is an amide group, bound weakly by only a few hydrogen bonds to the protein. Complexes with small amide-containing molecules also reveal a switch in geometry from a parallel towards a splayed arrangement of an arginine-tryptophan cation-pi interaction that was associated with an increase and redshift in tryptophan fluorescence upon ligand binding. Urea binding has a favorable enthalpy change and unfavorable entropy change. The side-chain position of residue >80 in a complex with adenine suggests a smaller role for aromatic stacking at the ricin active site [Carra 2007a]; the total helical content of ricin is 53.6% [Chakravartula 2008]; determination of the coupling of tyrosine residues, presence of energy transfer from tyrosine to tryptophan residues. The molar absorption coefficient of ricin in phosphate-buffered saline is 93900 per mol and cm [Gaigalas 2007]; RTA with 4-(3-(2-amino-4,6-dihydroxy-5-pyrimidinyl)propyl) benzoic acid [Bai 2009]; ricin A chain in complex with inhibitor 7-carboxy pterin, hanging drop vapor diffusion method, using 75 mM Tris-HCl pH 8.9, 10 mM BME, 1 mM EDTA, 4.1% (w/v) PEG MW 8000 [Pruet 2011]; sitting drop vapor diffusion method, using 100 mM N,N-bis(2-hydroxyethyl)glycine (pH 8.5) and 20% (w/v) polyethylene glycol (PEG) 6000 (in complex with antigen binding domain E5 of single-chain monoclonal antibody) or 100 mM Na acetate (pH 4.5), 200 mM zinc acetate and 10% (w/v) PEG 3000 (in complex with antigen binding domain D10 of single-chain monoclonal antibody) or 100 mM Na-Hepes (pH 7.5) and 20% (w/v) PEG 8000 (in complex with antigen binding domain G12 of single-chain monoclonal antibody) or 100 mM Na acetate (pH 4.5), 200 mM NaCl and 40% (w/v) PEG 300 (in complex with antigen binding domain G11 of single-chain monoclonal antibody) [Rudolph 2014]
Cloning in Ricinus communis: RTA gene from genomic DANN cloned and expressed in Escherichia coli XL-1 blue [Honjo 2002]; overexpression of ricin A-chain RTA V81M without N- and C-terminal extensions in Escherichia coli strain BL21(DE3) [Amukele 2004]; expression of wild-type and mutant RTAs in Escherichia coli strain JM101 [Marsden 2004a]; expression of ricin B-subunit in Nicotiana tabacum hairy roots, the recombinant protein is secreted to the culture medium [Zhang 2005]; expression of wild-type and mutant ricin A chains in Escherichia coli strain JM101 [Marsden 2004b]; expression of A chain in Escherichia coli with His-tag. Construction of replication-deficient ricin B chain adenovirus-green fluorescent protein fusion protein [Wang 2007a]; fusion gene of enhanced green fluorescent protein and ricin A chain, expression in Escherichia coli [Liu 2006]; expression of precursor form of ricin A chain in Saccharomyces cerevisiae [Li 2007]; expression of ricin A chain in Saccharomyces cerevisiae [Parikh 2008]; fusion protein of a 90-amino acid peptide from the simian rotavirus SA-11 nonstructural protein, NSP4 linked to the N-terminus of the ricin B subunit protein, expression in Escherichia coli [Choi 2006]; expressed in Escherichia coli JM 101 [Bai 2009]; expression of RTA and each of the six RLPs in polyhistidine-tagged form in Escherichia coli BL21-AI cells [Leshin 2010]; expressed in Escherichia coli [Dai 2011]; the enzymatically active ricin A chain is expressed in Escherichia coli BL21(DE3)pLysS cells [Au 2014]
Purification in Ricinus communis: recombinant ricin A-chain RTA V81M without N- and C-terminal extensions from Escherichia coli strain BL21(DE3) by ammonium sulfate fractionation and anion exchange chromatography [Amukele 2004]; native enzyme from seeds [Sestili 2005]; recombinant wild-type and some mutant RTAs from Escherichia coli strain JM101 by cation exchange chromatography to homogeneity [Marsden 2004a]; recombinant secreted ricin-B from tobacco hairy root culture medium [Zhang 2005]; recombinant wild-type and mutant ricin A chains from Escherichia coli strain JM101 by anion exchange chromatography and cobalt affinity chromatography to homogeneity [Marsden 2004b]; recombinant fusion protein [Liu 2006]; from seed [Tang 2006]; particle removal by centrifugation of ground material and concentration by dialysis against PEG [Keener 2008]; immunoaffinity capture with antiricinus communis agglutinin, immobilized and cross-linked to Dynabeads Protein G [Brinkworth 2009]; according to Deeks et al., Biochemistry 41, p. 3405-3413, 2002 [Mayerhofer 2009]; recombinant His-tagged RTA and RLPs from Escherichia coli BL21-AI cells by nickel affinity chromatography [Leshin 2010]; HisTrap column chromatography and Superdex 200 gel filtration [Au 2014]; Ni-NTA column chromatography [May 2012]
Renaturation in Ricinus communis: reassociation of purified recombinant RTAs mixed with RTB in presence of 0.1 M lactose and 2% v/v 2-mercaptoethanol by dialysis for 24 h against 1 l of NaCl/phosphate solution containing 0.1 M lactose, followed by further 36 h against 5 l of NaCl/phosphate solution [Marsden 2004a]; the recombinant secreted ricin-B expressed in tobacco hairy root culture is degraded in the medium within 24 h with complete loss after 72 h, the recombinant ricin-B can be recovered by aqueous two-phase extraction using PEG/potassium phosphate or PEG/sodium sulfate, the latter is more efficient [Zhang 2005]; coarse-grained latice simulation model of sequence-structure modifications of the ricin A chain protein fold. Calculation of unfolding-folding transition temperature and evaluation of a possible unfolding model [Olson 2008]
Application in Ricinus communis: ricin is used as biological weapon for warefare and terrorism [Stirpe 2004]; medicine (expression of A chain in Escherichia coli with His-tag and purification. Construction of replication-deficient ricin B chain adenovirus-green fluorescent protein fusion protein. When used individually, neither A chain nor B chain protein is toxic to human cell lines HEK 293, HeLa, SMMC 7721, and HL 7702, and entry of A chain into cells infected with the fusion contruct is confirmed. When applied together, significant cell death is observed in all cell lines tested) [Wang 2007a]; analysis (sensitive immuno-polymerase chain reaction assay for detection of ribosome-inactivating proteins, limit of detection is about 10 fg/ml of dianthin or ricin, and the test can be applied to human serum) [Lubelli 2006]; analysis (electrochemiluminescence-based detection of RNA N-glycosidase activities with a limit of detection of 0.1 ng/ml of ricin) [Keener 2006]; analysis (rapid and selective detection of ricin using fluorescently tagged RNA aptamers. Dissociation constant is 134 nM for RNA aptamer and ricin A chain, detection limit for ricin is around 1 nM) [Haes 2006]; analysis (detection method for ricin based on its inhibitory effects on protein synthesis. Development of an array of protein expression units to accomodate controls and multiple samples. Detection limit is around 0.01 nM ricin) [Mei 2006]; analysis (detection method based on N-glycosidase activity of ricin. Ricin is captured by a monoclonal antibody directed against the B chain and immobilized. Detection is realized via the release of adenine by the ricin A chain. Limit of detection is around 0.1 ng/ml after concentration of the toxin) [Becher 2007]; medicine (evaluation of cytotoxicity of ricin A chain and ricin A chain fusion protein with enhanced green fluorescent protein in HeLa and HEP-G2 cells following fluid-phase endocytosis. Fusion protein ahs a similar toxicity like ricin A chain. After endocytosis, ricin A chain reaches the endoplasmic reticulum) [Liu 2006]; medicine (cubic morphology lyotropic mesophases containing galactose amphiphiles exhibit high specificity ricin uptake with high dissociation constants and high capactities, and may be used as ricin antitoxins) [Hartley 2007]; analysis (identification of single domain antibodies bound to ricin immobilized on the surface of microspheres. Use as effective capture molecules in sandwich immunoassays) [Anderson 2007]; medicine (construction of a chimeric antibody using variable region genes of anti-ricin monoclonal antibody 4C13 which can neutralize the toxicitiy of ricin, and human constant region genes. The chimeric antibody blocks ricin-induced cytotoxicity to SP2/0 cells) [Wang 2007b]
Application in Ricinus communis: analysis (isolation of aptamers that specifically recognize ricin by affinity chromatography and by capillary electrophoresis/systematic evolution of ligands by exponential enrichment, i.e. CE-SELEX. Identification of three aptamers with Kd values in the nanomolar range that do not recognize abrin toxin) [Tang 2006]; medicine (development of an oropharyngeal aspiration model for ricin lethal challenge and antibody administration. When polyclonal anti-deglycosylated ricin A chain antibody is administered between 1-18 h after ricin challenge, all mice survive, while delayed treatment to 24 h results in 30% survival. Protective effects of antibody correlate with inhibition of apoptosis in lungs in vivo and in RAW264.7 macrophage and Jurkat cells in vitro) [Pratt 2007]; medicine (isolation of monoclonal IgA antibodies active against ricin A chain or ricin B chain, respectively, that neutralize ricin in a Vero cell cytotoxicity assay, block toxin-induced interleukin-8 release by the human macrophage cell line 28SC, and protect polarized epithelial cell monolayers from ricin-mediated protein synthesis inhibition) [Mantis 2006]; medicine (study on the cytotoxicity of ricin encapsulated in various liposomes. Cytotoxicity against CHO pro- cells is significnatly dependent on the charge on the surface of liposomes. Maximum cytotoxicity is observed by delivering ricin through negatively charged liposomes. Monensin enhances the cytotoxicity with maximum potentiation on delivery through positively charged liposomes and depending on the density of distearylphosphatidylethanolamine-mPEG-2000 on their surface) [Rathore 2008]; medicine (following encapsulation in negatively charged liposomes, the cytotoxicity of ricin in chinese hamster ovary cells is markedly reduced. Lactose has no effect on the binding, internalization, and cytotoxicity of liposomal ricin. Both monensin and NH4Cl markedly enhance the cytotoxicity of liposomal ricin. The extent of exocytosis of free ricin is much higher as compared to liposomal ricin) [Bharadwaj 2006]; nutrition (study on the effects of heat treatment on the detection and toxicity of ricin added to milk- and soy-based infant formulas. Half-lives of ricin cytotoxicactivity in a milk-based infant formula at 70°C, 75°C, 80°C, 85°C, and 90°C are 9.8, 5.8, 5.1, 3.1, and 1.8 min, respectively, the comparable values for a soy-based infant formula are 16, 8.7, 6.9, 3.0, and 2.0 min) [Jackson 2006]; analysis (validation of a cell-free translation assay for determining ricin biological activity. Assay is specific for determining ricin in food-based matrixes and discriminates ricin from other ribosome-inactivating proteins) [Lindsey 2007]
Application in Ricinus communis: analysis (evaluation of rapid measurement platform using fluorogenic hand-held immunoassays for ricin A chain. Detection limit is 14 ng/ml or 140 pg/test. The assays are inclusive for ricin A60, ricin A120, ricin A chain, and ricin B chain and exclusive in discrimination of ricin A60 from other toxins) [Fulton 2007]; medicine (ricin toxicosis in a 12-week-old Mastiff puppy results in acute vomitting, diarrhea, and lethargy and subsequent death after several hours. Histopathologic findings include superficial necrotizing enteritis of the jejunum and occasional, random foci of coagulative necrosis in the liver) [Mouser 2007]; medicine (ricin interacts with the ER degradation enhancing alpha-mannosidase I-like protein EDEM responsible for redirecting aberrant proteins for ER-associated protein degradation and with Sec61alpha, and both kifunensin and puromycin enhance these interactions. Overexpression of EDEM strongly protects against ricin. In presence of kifunensin, EDEM promotes retranslocation of ricin from the ER to the cytosol) [Slominska-Wojewodzka 2006]; medicine (ricin stimulates human monocyte/macrophage cell line 28SC to secrete interleukin IL-8. IL-8 induction can be blocked by brefeldin A. After ricin exposure, p38 mitogen activated protein kinase levels are elevated. Treatment of cells with p38 mitogen activated protein kinase inhibitor SB203580 suppresses ricin-mediated IL-8 release) [Gonzalez 2006]; medicine (disruption of vascular leak syndrome-inducing site and of ribotoxic site. Injection i.m. into mice protects them against a ricin challenge of 10 LD50s. Injection into humans shows that the mutant is safe and elicits ricin-neutralizing antibodies in five of five individuals in the high-dose group) [Vitetta 2006]; medicine (injection of ricin A chain or of Ricinus communis agglutinin into rat eyes at 0.01 nM bring about acute retinal inflammation and necrosis) [Sha 2008]; medicine (study on the endosome to Golgi transport of ricin in cell line LY-B deficient in serine palmitoyltransferase and in wildtype CHO-K1 cells in presence/absence of the inhibitor of sphingolipid biosynthesis, myriocin. Depletion of sphingolipids results in increased sensitivity to ricin. Endosome to Golgi transport of ricin is increased in sphingolipid-deficient cells. Additionally, cholesterol depletion inhibits endosome to Golgi transport even in cells with reduced levels of sphingolipids) [Grimmer 2006]; medicine (in HeLa cells, ricin transport to the trans-Golgi network is inhibited when the small GTPase Rab6A messenger RNA levels are reduced by more than 40% and less than 75%. However, when Rab6A mRNA is reduced by more than 75% and Rab6AmRNA is simultaneously up-regulated, the inhibition of ricin sulfation is abolished. The depletion of both Rab6A and Rab6A gives a stronger inhibition of ricin sulfation than what is observed knocking down the two isoforms separately) [Utskarpen 2006]
Application in Ricinus communis: medicine (study on ricin A chain vaccine RTA 1-33/44-198 developed by protein engineering. Adsorption of the vaccine to aluminium hydroxide produces a small change in secondary structure that significantly stabilizes the protein to thermal denaturation) [Carra 2007b]; medicine (mice co-inoculated with purified recombinant ricin b chain plus 90-amino acid peptide from the simian rotavirus SA-11 nonstructural protein, NSP4 or heat denatured NSP490/ricin B chain fusion protein generate higher titers of serum anti-NSP490 IgG antibodies than mice immunized with NSP490 peptide alone, immunostimulatory function of ricin B chain) [Choi 2006]; diagnostics (differentiation of castor bean toxins from other N-glycosidase toxins depending on the signal to background ratio of the substrate GdAAA to GdAGA, castor bean extract can be distinguished from jequirity seed extract (Abrus precatorius)) [Keener 2008]; diagnostics (ricin identification in food (milk, apple juice) or clinical samples (serum, saliva) with DNA substrate that mimics the natural RNA target combined with MALDI-TOF analysis of DNA to identify depurination (1-5 pmol ricin detectable), and tryptic digestion of ricin and analysis with LC-MS/MS) [Brinkworth 2009]; diagnostics (identification of substrate and product of ricin toxin A-chain with 3 different DNA stem-loop probes with fluorophore and quencher linked to the 5'- and 3'-ends or vice versa hybridized to substrate or ricin, respectively, lower limit of detection 14 ng/ml of ricin toxin chain a) [Roday 2008]; analysis (facile analysis of RIP catalytic activity will have applications in plant toxin detection, inhibitor screens, mechanistic analysis of depurinating agents on oligonucleotides and intact ribosomes, and in cancer immunochemotherapy) [Sturm 2009a]; biotechnology (ricin is a prototype for the construction of chimeric molecules, called immunotoxins, based on the structure of the A-B toxins. An application of the ricin B as a carrier is the fusion and expression with different viral antigens used for vaccination therapies. A fusion protein combining the genes for endotoxin of Bacillus thuringiensis with the ricin B chain, and transgenic rice and maize plants expressing the fusion protein are more toxic to insects than plants containing the toxin gene alone) [Giansanti 2010]; medicine (the conserved alpha-helix is considered as a potential target for the prevention and treatment of ribosome-inactivating protein poisoning) [Dai 2011]
Application in Ricinus communis: medicine (C-terminal enzymatically active ricin A chain variants are specifically cleaved by HIV-1 protease both in vitro and in HIV-infected cells and the products mediate specific inhibitory effect towards HIV replication. Upon proteolysis, the processed variants show enhanced antiviral effect with low cytotoxicity towards uninfected cells) [Au 2014]

References:
[Honjo 2002] Honjo, E.; Watanabe, K.; Tsukamoto, T. Real-time kinetic analyses of the interaction of ricin toxin A-chain with ribosomes prove a conformational change involved in complex formation (2002), J. Biochem., 131, 267-275.
[Amukele 2004] Amukele, T.K.; Schramm, V.L. Ricin A-chain substrate specificity in RNA, DNA, and hybrid stem-loop structures (2004), Biochemistry, 43, 4913-4922.
[Roday 2004] Roday, S.; Amukele, T.; Evans, G.B.; Tyler, P.C.; Furneaux, R.H.; Schramm, V.L. Inhibition of ricin A-chain with pyrrolidine mimics of the oxacarbenium ion transition state (2004), Biochemistry, 43, 4923-4933.
[Amukele 2005] Amukele, T.K.; Roday, S.; Schramm, V.L. Ricin A-chain activity on stem-loop and unstructured DNA substrates (2005), Biochemistry, 44, 4416-4425.
[Hartley 2004] Hartley, M.R.; Lord, J.M. Cytotoxic ribosome-inactivating lectins from plants (2004), Biochim. Biophys. Acta, 1701, 1-14.
[Sestili 2005] Sestili, P.; Alfieri, R.; Carnicelli, D.; Martinelli, C.; Barbieri, L.; Stirpe, F.; Bonelli, M.; Petronini, P.G.; Brigotti, M. Shiga toxin 1 and ricin inhibit the repair of H2O2-induced DNA single strand breaks in cultured mammalian cells (2005), DNA Repair, 4, 271-277.
[Marsden 2004a] Marsden, C.J.; Fueloep, V.; Day, P.J.; Lord, J.M. The effect of mutations surrounding and within the active site on the catalytic activity of ricin A chain (2004), Eur. J. Biochem., 271, 153-162.
[Zhang 2005] Zhang, C.; Medina-Bolivar, F.; Buswell, S.; Cramer, C.L. Purification and stabilization of ricin B from tobacco hairy root culture medium by aqueous two-phase extraction (2005), J. Biotechnol., 117, 39-48.
[Stirpe 2004] Stirpe, F. Ribosome-inactivating proteins (2004), Toxicon, 44, 371-383.
[Marsden 2004b] Marsden, C.J.; Knight, S.; Smith, D.C.; Day, P.J.; Roberts, L.M.; Phillips, G.J.; Lord, J.M. Insertional mutagenesis of ricin A chain: a novel route to an anti-ricin vaccine (2004), Vaccine, 22, 2800-2805.
[Wang 2007a] Wang, H.B.; Xia, F.; Ge, J.; Yin, J.; Tan, L.S.; Zhang, P.D.; Zhong, J. Co-application of ricin A chain and a recombinant adenovirus expressing ricin B chain as a novel approach for cancer therapy (2007), Acta Pharmacol. Sin., 28, 657-662.
[Lubelli 2006] Lubelli, C.; Chatgilialoglu, A.; Bolognesi, A.; Strocchi, P.; Colombatti, M.; Stirpe, F. Detection of ricin and other ribosome-inactivating proteins by an immuno-polymerase chain reaction assay (2006), Anal. Biochem., 355, 102-109.
[Keener 2006] Keener, W.K.; Rivera, V.R.; Young, C.C.; Poli, M.A. An activity-dependent assay for ricin and related RNA N-glycosidases based on electrochemiluminescence (2006), Anal. Biochem., 357, 200-207.
[Haes 2006] Haes, A.J.; Giordano, B.C.; Collins, G.E. Aptamer-based detection and quantitative analysis of ricin using affinity probe capillary electrophoresis (2006), Anal. Chem., 78, 3758-3764.
[Mei 2006] Mei, Q.; Fredrickson, C.K.; Lian, W.; Jin, S.; Fan, Z.H. Ricin detection by biological signal amplification in a well-in-a-well device (2006), Anal. Chem., 78, 7659-7664.
[Becher 2007] Becher, F.; Duriez, E.; Volland, H.; Tabet, J.C.; Ezan, E. Detection of functional ricin by immunoaffinity and liquid chromatography-tandem mass spectrometry (2007), Anal. Chem., 79, 659-665.
[Liu 2006] Liu, Q.; Zhan, J.; Chen, X.; Zheng, S. Ricin A chain reaches the endoplasmic reticulum after endocytosis (2006), Biochem. Biophys. Res. Commun., 343, 857-863.
[Roday 2007] Roday, S.; Saen-oon, S.; Schramm, V.L. Vinyldeoxyadenosine in a sarcin-ricin RNA loop and its binding to ricin toxin A-chain (2007), Biochemistry, 46, 6169-6182.
[Hartley 2007] Hartley, P.G.; Alderton, M.R.; Dawson, R.M.; Wells, D. Ricin antitoxins based on lyotropic mesophases containing galactose amphiphiles (2007), Bioconjug. Chem., 18, 152-159.
[Olson 2008] Olson, M.A.; Yeh, I.C.; Lee, M.S. Coarse-grained lattice model simulations of sequence-structure fitness of a ribosome-inactivating protein (2008), Biopolymers, 89, 153-159.
[Anderson 2007] Anderson, G.P.; Matney, R.; Liu, J.L.; Hayhurst, A.; Goldman, E.R. Multiplexed fluid array screening of phage displayed anti-ricin single domain antibodies for rapid assessment of specificity (2007), Biotechniques, 43, 806-811.
[Wang 2007b] Wang, Y.; Guo, L.; Zhao, K.; Chen, J.; Feng, J.; Sun, Y.; Li, Y.; Shen, B. Novel chimeric anti-ricin antibody C4C13 with neutralizing activity against ricin toxicity (2007), Biotechnol. Lett., 29, 1811-1816.
[Carra 2007a] Carra, J.H.; McHugh, C.A.; Mulligan, S.; Machiesky, L.M.; Soares, A.S.; Millard, C.B. Fragment-based identification of determinants of conformational and spectroscopic change at the ricin active site (2007), BMC Struct. Biol., 7, 72.
[Tang 2006] Tang, J.; Xie, J.; Shao, N.; Yan, Y. The DNA aptamers that specifically recognize ricin toxin are selected by two in vitro selection methods (2006), Electrophoresis, 27, 1303-1311.
[Pratt 2007] Pratt, T.S.; Pincus, S.H.; Hale, M.L.; Moreira, A.L.; Roy, C.J.; Tchou-Wong, K.M. Oropharyngeal aspiration of ricin as a lung challenge model for evaluation of the therapeutic index of antibodies against ricin A-chain for post-exposure treatment (2007), Exp. Lung Res., 33, 459-481.
[Mantis 2006] Mantis, N.J.; McGuinness, C.R.; Sonuyi, O.; Edwards, G.; Farrant, S.A. Immunoglobulin A antibodies against ricin A and B subunits protect epithelial cells from ricin intoxication (2006), Infect. Immun., 74, 3455-3462.
[Li 2007] Li, X.P.; Baricevic, M.; Saidasan, H.; Tumer, N.E. Ribosome depurination is not sufficient for ricin-mediated cell death in Saccharomyces cerevisiae (2007), Infect. Immun., 75, 417-428.
[Rathore 2008] Rathore, S.S.; Ghosh, P.C. Effect of surface charge and density of distearylphosphatidylethanolamine-mPEG-2000 (DSPE-mPEG-2000) on the cytotoxicity of liposome-entrapped ricin: effect of lysosomotropic agents (2008), Int. J. Pharm., 350, 79-94.
[Bharadwaj 2006] Bharadwaj, S.; Rathore, S.S.; Ghosh, P.C. Enhancement of the cytotoxicity of liposomal ricin by the carboxylic ionophore monensin and the lysosomotropic amine NH4Cl in Chinese hamster ovary cells (2006), Int. J. Toxicol., 25, 349-359.
[Jackson 2006] Jackson, L.S.; Tolleson, W.H.; Chirtel, S.J. Thermal inactivation of ricin using infant formula as a food matrix (2006), J. Agric. Food Chem., 54, 7300-7304.
[Lindsey 2007] Lindsey, C.Y.; Richardson, J.D.; Brown, J.E.; Hale, M.L. Intralaboratory validation of cell-free translation assay for detecting ricin toxin biological activity (2007), J. AOAC Int., 90, 1316-1325.
[Parikh 2008] Parikh, B.A.; Tortora, A.; Li, X.P.; Tumer, N.E. Ricin inhibits activation of the unfolded protein response by preventing splicing of the HAC1 mRNA (2008), J. Biol. Chem., 283, 6145-6153.
[Fulton 2007] Fulton, R.E.; Thompson, H.G. Fluorogenic hand-held immunoassay for the identification of ricin - rapid analyte measurement platform (2007), J. Immunoassay Immunochem., 28, 227-241.
[Mouser 2007] Mouser, P.; Filigenzi, M.S.; Puschner, B.; Johnson, V.; Miller, M.A.; Hooser, S.B. Fatal ricin toxicosis in a puppy confirmed by liquid chromatography/mass spectrometry when using ricinine as a marker (2007), J. Vet. Diagn. Invest., 19, 216-220.
[Slominska-Wojewodzka 2006] Slominska-Wojewodzka, M.; Gregers, T.F.; Waelchli, S.; Sandvig, K. EDEM is involved in retrotranslocation of ricin from the endoplasmic reticulum to the cytosol (2006), Mol. Biol. Cell, 17, 1664-1675.
[Gonzalez 2006] Gonzalez, T.V.; Farrant, S.A.; Mantis, N.J. Ricin induces IL-8 secretion from human monocyte/macrophages by activating the p38 MAP kinase pathway (2006), Mol. Immunol., 43, 1920-1923.
[Chakravartula 2008] Chakravartula, S.V.; Guttarla, N. Amino acids of ricin and its polypeptides (2008), Nat. Prod. Res., 22, 258-263.
[Gaigalas 2007] Gaigalas, A.K.; Cole, K.D.; Bykadi, S.; Wang, L.; DeRose, P. Photophysical properties of ricin (2007), Photochem. Photobiol., 83, 1149-1156.
[Vitetta 2006] Vitetta, E.S.; Smallshaw, J.E.; Coleman, E.; Jafri, H.; Foster, C.; Munford, R.; Schindler, J. A pilot clinical trial of a recombinant ricin vaccine in normal humans (2006), Proc. Natl. Acad. Sci. USA, 103, 2268-2273.
[Sha 2008] Sha, O.; Kwong, W.H.; Pang Cho, E.Y.; Wai Yew, D.T.; Ng, T.B. Different neuronal toxicity of single-chain ribosome-inactivating proteins on the rat retina (2008), Toxicon, 51, 45-53.
[Grimmer 2006] Grimmer, S.; Spilsberg, B.; Hanada, K.; Sandvig, K. Depletion of sphingolipids facilitates endosome to Golgi transport of ricin (2006), Traffic, 7, 1243-1253.
[Utskarpen 2006] Utskarpen, A.; Slagsvold, H.H.; Iversen, T.G.; Waelchli, S.; Sandvig, K. Transport of ricin from endosomes to the Golgi apparatus is regulated by Rab6A and Rab6A (2006), Traffic, 7, 663-672.
[Carra 2007b] Carra, J.H.; Wannemacher, R.W.; Tammariello, R.F.; Lindsey, C.Y.; Dinterman, R.E.; Schokman, R.D.; Smith, L.A. Improved formulation of a recombinant ricin A-chain vaccine increases its stability and effective antigenicity (2007), Vaccine, 25, 4149-4158.
[Choi 2006] Choi, N.W.; Estes, M.K.; Langridge, W.H. Ricin toxin B subunit enhancement of rotavirus NSP4 immunogenicity in mice (2006), Viral Immunol., 19, 54-63.
[Keener 2008] Keener, W.; Rivera, V.R.; Cho, C.Y.; Hale, M.L.; Garber, E.A.E; Poli, M.A. Identifitcation of the RNA N-glycosidase activity of ricin in castor bean extracts by an electrochemiluminescence-based assay (2008), Anal. Biochem., 378, 87-89.
[Brinkworth 2009] Brinkworth, C.S.; Pigott, E.J.; Bourne, D.J. Detection of intact ricin in crude and purified extracts from castor beans using matrix-assisted laser desorption ionization mass spectrometry (2009), Anal. Chem., 81, 1529-1535.
[Bai 2009] Bai, Y.; Monzingo, A.F.; Robertus, J.D. The X-ray structure of ricin A chain with a novel inhibitor (2009), Arch. Biochem. Biophys., 483, 23-28.
[Roday 2008] Roday, S.; Sturm, M.B.; Blakaj, D.; Schramm, V.L. Detection of an abasic site in RNA with stem-loop DNA beacons: application to an activity assay for Ricin Toxin A-Chain (2008), J. Biochem. Biophys. Methods, 70, 945-953.
[Mayerhofer 2009] Mayerhofer, P.U.; Cook, J.P.; Wahlman, J.; Pinheiro, T.T.; Moore, K.A.; Lord, J.M.; Johnson, A.E.; Roberts, L.M. Ricin A chain insertion into endoplasmic reticulum membranes is triggered by a temperature increase to 37 {degrees}C (2009), J. Biol. Chem., 284, 10232-10242.
[Melchior 2010] Melchior, W.B.; Tolleson, W.H. A functional quantitative polymerase chain reaction assay for ricin, Shiga toxin, and related ribosome-inactivating proteins (2010), Anal. Biochem., 396, 204-211.
[Sturm 2009a] Sturm, M.B.; Schramm, V.L. Detecting ricin: sensitive luminescent assay for ricin A-chain ribosome depurination kinetics (2009), Anal. Chem., 81, 2847-2853.
[Tan 2009] Tan, Q.; Dong, D.; Yin, X.; Sun, J.; Ren, H.; Li, R. Comparative analysis of depurination catalyzed by ricin A-chain on synthetic 32mer and 25mer oligoribonucleotides mimicking the sarcin/ricin domain of the rat 28S rRNA and E. coli 23S rRNA (2009), J. Biotechnol., 139, 156-162.
[Leshin 2010] Leshin, J.; Danielsen, M.; Credle, J.J.; Weeks, A.; O'Connell, K.P.; Dretchen, K. Characterization of ricin toxin family members from Ricinus communis (2010), Toxicon, 55, 658-661.
[Giansanti 2010] Giansanti, F.; Di Leandro, L.; Koutris, I.; Cialfi, A.; Benedetti, E.; Laurenti, G.; Pitari, G.; Ippoliti, R. Ricin and saporin: Plant enzymes for the research and the clinics (2010), Curr. Chem. Biol., 4, 99-107.
[Pruet 2011] Pruet, J.M.; Jasheway, K.R.; Manzano, L.A.; Bai, Y.; Anslyn, E.V.; Robertus, J.D. 7-Substituted pterins provide a new direction for ricin A chain inhibitors (2011), Eur. J. Med. Chem., 46, 3608-3615.
[Dai 2011] Dai, J.; Zhao, L.; Yang, H.; Guo, H.; Fan, K.; Wang, H.; Qian, W.; Zhang, D.; Li, B.; Wang, H.; Guo, Y. Identification of a novel functional domain of ricin responsible for its potent toxicity (2011), J. Biol. Chem., 286, 12166-12171.
[Au 2014] Au, K.Y.; Wang, R.R.; Wong, Y.T.; Wong, K.B.; Zheng, Y.T.; Shaw, P.C. Engineering a switch-on peptide to ricin A chain for increasing its specificity towards HIV-infected cells (2014), Biochim. Biophys. Acta, 1840, 958-963.
[May 2012] May, K.L.; Li, X.P.; Martinez-Azorin, F.; Ballesta, J.P.; Grela, P.; Tchorzewski, M.; Tumer, N.E. The P1/P2 proteins of the human ribosomal stalk are required for ribosome binding and depurination by ricin in human cells (2012), FEBS J., 279, 3925-3936.
[Rasooly 2012] Rasooly, R.; He, X.; Friedman, M. Milk inhibits the biological activity of ricin (2012), J. Biol. Chem., 287, 27924-27929.
[Rudolph 2014] Rudolph, M.J.; Vance, D.J.; Cheung, J.; Franklin, M.C.; Burshteyn, F.; Cassidy, M.S.; Gary, E.N.; Herrera, C.; Shoemaker, C.B.; Mantis, N.J. Crystal structures of ricin toxins enzymatic subunit (RTA) in complex with neutralizing and non-neutralizing single-chain antibodies (2014), J. Mol. Biol., 426, 3057-3068.